Pathway figure: In the absence of IFN (left), constitutively internalized IFNAR1 and IFNAR2 subunits may recycle from the sorting endosome to the PM
Paper: Interferon Receptor Trafficking and Signaling: Journey to the Cross Roads. Natacha Zanin, et al. Front Immunol. 2020;11:615603. PMC7855707, Figure 2
Text mining of the figure suggests these Homo sapiens genes: IFNAR2, SNX1, SNX2, SNX5, SNX6, IFNAR1, VPS29, VPS35, SNX3

Caption: In the absence of IFN (left), constitutively internalized IFNAR1 and IFNAR2 subunits may recycle from the sorting endosome to the PM. While the mechanism is unknown for IFNAR2, IFNAR1 is sorted back to the PM through its interaction with the endosomal sorting nexin (SNX)-BAR sorting complex for promoting exit 1 (ESCPE-1). ESCPE-1 complex (top right inset) is composed of SNX heterodimers formed by SNX1 or SNX2 that are associated with SNX5 or SNX6. Whether IFNAR1 transits through the trans-Golgi Network during its recycling to the PM has not been investigated yet. Upon IFN stimulation (right), the IFN-bound receptor complex is endocytosed via clathrin-coated pits. Upon arrival to the sorting endosome, IFNAR receptor complex is dissociated: 1) IFNAR1 is addressed to the lysosomal degradative pathway, first through multivesicular bodies, then in lysosomes where it is fully degraded, and 2) IFNAR2 interacts with the endosomal retromer complex which controls its recycling to the PM. The retromer (bottom right inset) is formed by the cargo-selective-complex (CSC), a trimer composed of vacuolar protein sorting-associated protein 35 (VPS35)-VPS29-VPS26 proteins, associated with the nexin SNX3 and the small GTPase Rab 7.
